Cyclin-dependent kinase 5 activator 1 (CDK5R1, UniProt Q15078)

Organism: Homo sapiens

Reactions it takes part in
Cyclin-dependent kinase 5 activator 1 => Cyclin-dependent kinase 5 activator 1
Cyclin-dependent kinase 5 activator 1 => Cell cycle kinase complex CDK5
Cyclin-dependent kinase 5 activator 1 => Cyclin-dependent-like kinase 5 (CDK5)

Regulation
Ras-related C3 botulinum toxin substrate 1 activates (+) Cyclin-dependent kinase 5 activator 1